A KEGG ortholog group

Functional classification
  KEGG Orthology (KO) > Brite Hierarchies > Protein families: genetic information processing > Ubiquitin system
  Enzymes > 2. Transferases > 2.3  Acyltransferases > 2.3.2  Aminoacyltransferases > 2.3.2.27  RING-type E3 ubiquitin transferase
  Ubiquitin system > Ubiquitin ligases (E3) > Single Ring-finger type E3 > Other single Ring-finger type E3

Name of this ortholog: E3 ubiquitin-protein ligase HOS1
KEGG ortholog K16278
Symbol: HOS1
EC: 2.3.2.27

Genes in model organisms
  Arabidopsis thaliana (thale cress): HOS1
  Oryza sativa japonica (Japanese rice): 9270217

References
  Dong CH et al. The negative regulator of plant cold responses, HOS1, is a RING E3 ligase that mediates the ubiquitination and degradation of ICE1. Proc Natl Acad Sci U S A 103:8281-6 (2006) doi:10.1073/pnas.0602874103
